DNAH9 (dynein, axonemal, heavy chain 9)
Signalling relations curated in SPIKE. Organism: Homo sapiens.

Interacts with: BCL6 (Y2H) [PMID 17145710]